A biosynthetic gene cluster
Organism: Streptomyces sp. SoC090715LN-16 (NCBI taxon 1898658)
Biosynthetic class: PKS
Locus: LC386909.1
Annotation: completeness unknown, quality questionable.

Genes, in cluster order
- idmB1 (BBE36449.1): hypothetical protein
- idmB2 (BBE36450.1): transporter. predicted role: transport
- idmB3 (BBE36451.1): aminotransferase. predicted role: biosynthetic, additional; domain order Aminotran_1_2
- idmB4 (BBE36452.1): methyltransferase. predicted role: biosynthetic, additional
- idmB5 (BBE36453.1): dehydrogenase. predicted role: biosynthetic, additional; domain order PKS_KR
- idmB6 (BBE36454.1): regulatory protein. predicted role: regulatory
- idmB7 (BBE36455.1): oxidase. predicted role: biosynthetic, additional
- idmB8 (BBE36456.1): dTDP-2,3-dehydratase
- idmB9 (BBE36457.1): dTDP-1-glucose synthase. predicted role: biosynthetic, additional; domains NTP_transf_3
- idmB10 (BBE36458.1): monooxygenase. predicted role: biosynthetic, additional
- idmB11 (BBE36459.1): Na:H Exchanger. predicted role: transport
- idmB12 (BBE36460.1): thioesterase. predicted role: biosynthetic, additional; domain order Thioesterase
- idmB13 (BBE36461.1): pyruvate carboxylase. predicted role: biosynthetic, additional; domains ATP-grasp, Dala_Dala_lig_C
- idmB14 (BBE36462.1): biotin carboxyl carrier
- idmB15 (BBE36463.1): acetyl-CoA carboxylase. predicted role: biosynthetic, additional
- idmB16 (BBE36464.1): monooxygenase
- idmB17 (BBE36465.1): beta-ketoacyl synthase. predicted role: biosynthetic; domain order PKS_KS(Iterative-KS)
- idmB18 (BBE36466.1): beta-ketoacyl synthase. predicted role: biosynthetic; domain order PKS_KS(Iterative-KS)
- idmB19 (BBE36467.1): polyketide cyclase. predicted role: biosynthetic, additional; domains MannoseP_isomer
- idmB20 (BBE36468.1): polyketide cyclase. predicted role: biosynthetic, additional
- idmB21 (BBE36469.1): amino acid adenylation domain-containing protein. predicted role: biosynthetic, additional; domain order AMP-binding
- idmB22 (BBE36470.1): polyketide cyclase. predicted role: biosynthetic, additional; domain order Polyketide_cyc2
- idmB23 (BBE36471.1): acyl carrier protein. domain order PKS_PP
- idmB24 (BBE36472.1): methyltransferase. predicted role: biosynthetic, additional
- idmB25 (BBE36473.1): acyl carrier protein. predicted role: biosynthetic, additional; domain order ACP
- idmB26 (BBE36474.1): tryptophan halogenase. predicted role: biosynthetic, additional; domains DAO, Trp_halogenase
- idmB27 (BBE36475.1): regulatory protein. predicted role: regulatory
- idmB28 (BBE36476.1): dTDP-2,3-ketoreductase. predicted role: biosynthetic, additional
- idmB29 (BBE36477.1): dTDP-4-ketoreductase. predicted role: biosynthetic, additional; domains RmlD_sub_bind
- idmB30 (BBE36478.1): glycosyl transferase. predicted role: biosynthetic, additional; domains MGT
- idmB31 (BBE36479.1): hypothetical protein
- idmB32 (BBE36480.1): dioxygenase. predicted role: biosynthetic, additional
- idmB33 (BBE36481.1): antibiotic biosynthesis monooxygenase
- idmB34 (BBE36482.1): antibiotic biosynthesis monooxygenase
- idmB35 (BBE36483.1): abhydrolase. predicted role: biosynthetic, additional; domains Peptidase_S9
- idmB36 (BBE36484.1): hypothetical protein
- idmB37 (BBE36485.1): quinone reductase. predicted role: biosynthetic, additional; domain order PKS_ER
- idmB38 (BBE36486.1): hypothetical protein. predicted role: biosynthetic, additional
- idmB39 (BBE36487.1): methyltransferase. predicted role: biosynthetic, additional

References: PMID 30080389

This cluster makes isoindolinomycin (MIBiG BGC0001922).

Compounds
- isoindolinomycin: C24H26NO8Cl, 491.1347 Da; class Polycyclic polyketide; moieties tetracyclic, 4-O-methyl-2,6-dideoxyhexopyranose, isoindolinone; SMILES O=C1NCC(C1=C2O)=C(Cl)C(C2=C3O)=CC4=C3C(C[C@@H](C)[C@@H]4O[C@@H]5O[C@H](C)[C@@H](OC)[C@@H](O)C5)=O; bioactivity: antibacterial, cytotoxic